SMAD2/SMAD3:SMAD4 heterotrimer regulates transcription

Organism: Homo sapiens
Source: Reactome R-HSA-2173796; GO: positive regulation of transcription by RNA polymerase II (GO:0045944)

After phosphorylated SMAD2 and/or SMAD3 form a heterotrimer with SMAD4, SMAD2/3:SMAD4 complex translocates to the nucleus (Xu et al. 2000, Kurisaki et al. 2001, Xiao et al. 2003). In the nucleus, linker regions of SMAD2 and SMAD3 within SMAD2/3:SMAD4 complex can be phosphorylated by CDK8 associated with cyclin C (CDK8:CCNC) or CDK9 associated with cyclin T (CDK9:CCNT). CDK8/CDK9-mediated phosphorylation of SMAD2/3 enhances transcriptional activity of SMAD2/3:SMAD4 complex, but also primes it for ubiquitination and consequent degradation (Alarcon et al. 2009).
The transfer of SMAD2/3:SMAD4 complex to the nucleus can be assisted by other proteins, such as WWTR1. In human embryonic cells, WWTR1 (TAZ) binds SMAD2/3:SMAD4 heterotrimer and mediates TGF-beta-dependent nuclear accumulation of SMAD2/3:SMAD4. The complex of WWTR1 and SMAD2/3:SMAD4 binds promoters of SMAD7 and SERPINE1 (PAI-1 i.e. plasminogen activator inhibitor 1) genes and stimulates their transcription (Varelas et al. 2008). Stimulation of SMAD7 transcription by SMAD2/3:SMAD4 represents a negative feedback loop in TGF-beta receptor signaling. SMAD7 can be downregulated by RNF111 ubiquitin ligase (Arkadia), which binds and ubiquitinates SMAD7, targeting it for degradation (Koinuma et al. 2003).
SMAD2/3:SMAD4 heterotrimer also binds the complex of RBL1 (p107), E2F4/5 and TFDP1/2 (DP1/2). The resulting complex binds MYC promoter and inhibits MYC transcription. Inhibition of MYC transcription contributes to anti-proliferative effect of TGF-beta (Chen et al. 2002). SMAD2/3:SMAD4 heterotrimer also associates with transcription factor SP1. SMAD2/3:SMAD4:SP1 complex stimulates transcription of a CDK inhibitor CDKN2B (p15-INK4B), also contributing to the anti-proliferative effect of TGF-beta (Feng et al. 2000).
MEN1 (menin), a transcription factor tumor suppressor mutated in a familial cancer syndrome multiple endocrine neoplasia type 1, forms a complex with SMAD2/3:SMAD4 heterotrimer, but transcriptional targets of SMAD2/3:SMAD4:MEN1 have not been elucidated (Kaji et al. 2001, Sowa et al. 2004, Canaff et al. 2012).
JUNB is also an established transcriptional target of SMAD2/3:SMAD4 complex (Wong et al. 1999).
References, PMID: 15150273, 12150994, 14657019, 12592392, 22275377, 19914168, 10934479, 18568018, 10022869, 11013220, 11274402, 11294908

Part of: Transcriptional activity of SMAD2/SMAD3:SMAD4 heterotrimer

Steps in order:

Step 1. Phosphorylated SMAD2 and SMAD3 form a complex with SMAD4
Reaction: 3 SMAD4 + 3 p-S465,467-SMAD2,p-S423,425-SMAD3 → p-2S-SMAD2,3:SMAD4
Compartment: cytosol
The phosphorylated C-terminal tail of R-SMAD induces a conformational change in the MH2 domain (Qin et al. 2001, Chacko et al. 2004), which now acquires high affinity towards Co-SMAD i.e. SMAD4 (common mediator of signal transduction in TGF-beta/BMP signaling). The R-SMAD:Co-SMAD complex (Nakao et al. 1997) most likely is a trimer of two R-SMADs with one Co-SMAD (Kawabata et al. 1998). It is important to note that the Co-SMAD itself cannot be phosphorylated as it lacks the C-terminal serine motif.
ZFYVE16 (endofin) promotes SMAD heterotrimer formation. ZFYVE16 can bind TGFBR1 and facilitate SMAD2 phosphorylation, and it can also bind SMAD4, but the exact mechanism of ZFYVE16 (endofin) action in the context of TGF-beta receptor signaling is not known (Chen et al. 2007).
SARS-CoV-1 nucleocapsid protein (N) associates with SMAD3 and this binding interferes with the complex formation between SMAD3 and SMAD4. By this mechanism N modulates TGF-beta signaling to block apoptosis of SARS-CoV-infected host cells (Zhao et al. 2008).
Where:
  p-S465,467-SMAD2,p-S423,425-SMAD3 = any of p-2S-SMAD2, p-2S-SMAD3
  p-2S-SMAD2: with O-phospho-L-serine at 465, O-phospho-L-serine at 467
  p-2S-SMAD3: with O-phospho-L-serine at 423, O-phospho-L-serine at 425
  p-2S-SMAD2,3:SMAD4 = any of p-2S-SMAD2:p-2S-SMAD2:SMAD4, p-2S-SMAD2:p-2S-SMAD3:SMAD4, p-2S-SMAD3:p-2S-SMAD3:SMAD4
  p-2S-SMAD2:p-2S-SMAD2:SMAD4 = complex of 2 p-2S-SMAD2, SMAD4
  p-2S-SMAD2:p-2S-SMAD3:SMAD4 = complex of p-2S-SMAD2, p-2S-SMAD3, SMAD4
  p-2S-SMAD3:p-2S-SMAD3:SMAD4 = complex of 2 p-2S-SMAD3, SMAD4
References, PMID: 15350224, 9670020, 17272273, 11779505, 9311995, 11779503
Follows, from another pathway: Phosphorylation of R-SMAD2/3 by NODAL receptor (in Signaling by NODAL); Phosphorylated SMAD2/3 dissociates from TGFBR (in TGF-beta receptor signaling activates SMADs); Phosphorylation of SMAD2,3 by Activin:Activin Receptor (in Signaling by Activin)
Leads to: step 2, step 6

Step 2. WWTR1 binds SMAD2/3:SMAD4 heterotrimer
Reaction: WWTR1 + p-2S-SMAD2,3:SMAD4 → WWTR1:p-2S-SMAD2,3:SMAD4
Compartment: cytosol
In the cytosol of human embryonic stem cells, WWTR1 (TAZ) binds heterotrimer composed of two R-SMADs (SMAD2 and/or SMAD3) and SMAD4. This interaction involves the C-terminus of WWTR1 (TAZ) and the MH1 domain of SMAD proteins.
Where:
  WWTR1:p-2S-SMAD2,3:SMAD4 = complex of WWTR1, p-2S-SMAD2,3:SMAD4
References, PMID: 18568018
Leads to: step 3

Step 3. WWTR1:SMAD translocates to the nucleus
Reaction: WWTR1:p-2S-SMAD2,3:SMAD4 [cytosol] → WWTR1:p-2S-SMAD2,3:SMAD4 [nucleoplasm]
TGF-beta-dependent nuclear accumulation of SMAD2/3 and SMAD4 is mediated by WWTR1 (TAZ). WWTR1 does not affect phosphorylation of SMAD2/3 or the formation of SMAD2/3:SMAD4 trimers.
References, PMID: 18568018
Leads to: step 4
Leads on, in another pathway, to: WWTR1:p-2S-SMAD2,3:SMAD4 binds SMAD7 gene promoter (in Downregulation of SMAD2/3:SMAD4 transcriptional activity)

Step 4. WWTR1:p-2S-SMAD2,3:SMAD4 binds SERPINE1 gene promoter
Reaction: SERPINE1 gene + WWTR1:p-2S-SMAD2,3:SMAD4 → WWTR1:p-2S-SMAD2,3:SMAD4:SERPINE1 gene
Compartment: nucleoplasm
Inhibited by: SMAD7:SERPINE1 gene (active unit: SMAD7)
By chromatin immunoprecipitation (ChIP) it was shown that both WWTR1 and the SMAD2,3:SMAD4 complex bind to the promoter of SERPINE1 gene in response to TGF-beta stimulation (Varelas et al. 2008).
Where:
  WWTR1:p-2S-SMAD2,3:SMAD4:SERPINE1 gene = complex of SERPINE1 gene, WWTR1:p-2S-SMAD2,3:SMAD4
  SMAD7:SERPINE1 gene = complex of SERPINE1 gene, SMAD7
References, PMID: 18568018
Follows, from another pathway: SMAD7 binds SERPINE1 gene promoter (in Downregulation of SMAD2/3:SMAD4 transcriptional activity)
Leads to: step 5

Step 5. WWTR1:SMAD stimulates transcription of SERPINE1 while TGIF:SMAD and SMAD7 inhibit it
Reaction: SERPINE1 gene [nucleoplasm] → SERPINE1 [extracellular region]
Activators (+): WWTR1:p-2S-SMAD2,3:SMAD4:SERPINE1 gene [nucleoplasm] (active unit: WWTR1:p-2S-SMAD2,3:SMAD4)
Inhibited by: p-2S-SMAD2/3:SMAD4:TGIF:HDAC1 [nucleoplasm]
Knocking down WWTR1 (TAZ) expression by siRNA treatment inhibits TGF-beta-dependent transcription of SERPINE1 (PAI-1 i.e. plasminogen activator inhibitor 1) in hepatocellular carcinoma cell line Hep G2. Chromatin immunoprecipitation (ChIP) confirmed binding of both WWTR1 and SMAD2/3 to the promoter of SERPINE1 gene in response to TGF-beta stimulation (Varelas et al. 2008). Binding of TGIF1 or TGIF2 to SMAD2,3:SMAD4 heterotrimer negatively regulates transcription of SERPINE1 (Wotton et al. 1999, Melhuish et al. 2001). SMAD7 can also bind PAI-1 promoter (and probably other TGF-beta-responsive promoters) and inhibit PAI-1 expression, probably by competing with SMAD2,3:SMAD4 binding (Zhang et al. 2007).
Where:
  p-2S-SMAD2/3:SMAD4:TGIF:HDAC1 = complex of TGIF, p-2S-SMAD2,3:SMAD4, HDAC1
  TGIF = any of TGIF1, TGIF2
References, PMID: 11427533, 18568018, 10199400, 17438144
Follows, from another pathway: TGIF recruits HDAC1 to SMAD2/3:SMAD4 heterotrimer (in Downregulation of SMAD2/3:SMAD4 transcriptional activity)

Step 6. The SMAD2/3:SMAD4 complex transfers to the nucleus
Reaction: p-2S-SMAD2,3:SMAD4 [cytosol] → p-2S-SMAD2,3:SMAD4 [nucleoplasm]
Inhibited by: p-ERK dimer [cytosol]
The phosphorylated R-SMAD:CO-SMAD complex rapidly translocates to the nucleus (Xu et al. 2000, Kurisaki et al. 2001, Xiao et al. 2003) where it binds directly to DNA and interacts with a plethora of transcription co-factors. Translocation of SMAD2 and SMAD3 to the nucleus is negatively regulated by ERK-mediated phosphorylation (Kretzschmar et al. 1999). Regulation of target gene expression can be either positive or negative. A classic example of a target gene of the pathway are the genes encoding for I-SMADs. Thus, TGF-beta/SMAD signaling induces the expression of the negative regulators of the pathway (negative feedback loop).
Where:
  p-ERK dimer = any of phospho-ERK-1 dimer, p-T185,Y187 MAPK1 dimer
  phospho-ERK-1 dimer = complex of 2 p-T202,Y204-MAPK3
  p-T202,Y204-MAPK3: with O-phospho-L-threonine at 202, O4'-phospho-L-tyrosine at 204
  p-T185,Y187 MAPK1 dimer = complex of 2 p-T185,Y187-MAPK1
  p-T185,Y187-MAPK1: with O-phospho-L-threonine at 185, O4'-phospho-L-tyrosine at 187
References, PMID: 10197981, 19114992, 16260601, 12592392, 10934479, 11294908, 20694664
Leads to: step 20, step 7, step 21, step 10, step 16, step 13, step 14, step 18
Leads on, in another pathway, to: TCF7L2:CTNNB1, EOMES, TBXT, MIXL1, SMAD2,3, FOXA2, GATA4, and GATA6 bind the SOX17 gene (in Formation of definitive endoderm); p-2S-SMAD2,3:SMAD4, p-2S-SMAD2,3:TRIM33, CTNNB1, EOMES, and TBPL2 bind FOXH1:SMAD3:GSC gene (in Primitive streak formation); RUNX3 binds SMAD3 and SMAD4 (in RUNX3 regulates CDKN1A transcription); TRIM33 (Ectodermin) binds SMAD heterotrimer in the nucleus (in Downregulation of SMAD2/3:SMAD4 transcriptional activity); SMAD2,3, FOXA2, TBXT, and GATA6 bind the GATA4 gene (in Formation of definitive endoderm); Ubiquitin-dependent degradation of the SMAD complex terminates TGF-beta signaling (in Downregulation of SMAD2/3:SMAD4 transcriptional activity); PPM1A protein phosphatase binds phosphorylated SMAD2/3 (in Downregulation of SMAD2/3:SMAD4 transcriptional activity); Phospho R-SMAD(SMAD2/3):CO-SMAD(SMAD4):FOXO3 binds FoxO3a-binding elements (in Signaling by NODAL); EOMES, SMAD2,3, MIXL1 bind the GSC gene (in Formation of definitive endoderm); SMAD2,3 and GATA6-AS1 lncRNA bind the GATA6 gene (in Formation of definitive endoderm); Phospho R-SMAD(SMAD2,3):CO-SMAD(SMAD4):FOXH1 binds Activin Response Element (in Signaling by NODAL); p-2S-SMAD2,3:SMAD4, CTNNB1, and TBPL2 bind FOXH1:SMAD3:EOMES gene (in Primitive streak formation); FOXO1,FOXO3,FOXO4 bind p-2S-SMAD2/3:SMAD4 (in FOXO-mediated transcription of cell cycle genes); PARP1 binds SMAD2/3:SMAD4 heterotrimer (in Downregulation of SMAD2/3:SMAD4 transcriptional activity); TGIF recruits HDAC1 to SMAD2/3:SMAD4 heterotrimer (in Downregulation of SMAD2/3:SMAD4 transcriptional activity); TEAD2,TEAD4:YAP1, TBXT, FOXH1, and SMAD2,3 bind the FOXA2 gene (in Formation of axial mesoderm); EOMES, TBXT (T BRACHYURY), GATA6, and SMAD2,3 bind the FOXA2 gene (in Formation of definitive endoderm); SKI/SKIL binds SMAD complex, suppressing TGF-beta signaling (in Downregulation of SMAD2/3:SMAD4 transcriptional activity); EOMES, SMAD2,3, and GATA6 bind the CXCR4 gene (in Formation of definitive endoderm); p-2S-SMAD2,3:TRIM33, p-2S-SMAD2,3:SMAD4, CTNNB1, EOMES, and TBPL2 bind FOXH1:MIXL1 gene (in Primitive streak formation)

Step 7. SMAD2/3:SMAD4 heterotrimer binds SP1
Reaction: SP1 + p-2S-SMAD2,3:SMAD4 → p-2S-SMAD2,3:SMAD4:SP1
Compartment: nucleoplasm
TGF-beta (TGFB1) stimulates formation of a complex of SP1 transcription factor and SMAD2/3:SMAD4 heterotrimer. SMAD2 and SMAD4 bind to SP1 directly, through their C- and N-terminus, respectively (Feng et al. 2000).
Where:
  p-2S-SMAD2,3:SMAD4:SP1 = complex of SP1, p-2S-SMAD2,3:SMAD4
References, PMID: 11013220
Leads to: step 8

Step 8. p-2S-SMAD2,3:SMAD4:SP1 binds CDKN2B gene promoter
Reaction: p-2S-SMAD2,3:SMAD4:SP1 + CDKN2B gene → p-2S-SMAD2,3:SMAD4:SP1:CDKN2B gene
Compartment: nucleoplasm
SMAD2/3:SMAD4:SP1 complex binds SP1 and SMAD promoter elements of CDKN2B (p15-INK4B) gene and stimulates transcription of CDKN2B (Feng et al. 2000).
Where:
  p-2S-SMAD2,3:SMAD4:SP1:CDKN2B gene = complex of p-2S-SMAD2,3:SMAD4:SP1, CDKN2B gene
References, PMID: 11013220
Leads to: step 9

Step 9. SMAD2/3:SMAD4:SP1 complex stimulates transcription of CDKN2B
Reaction: CDKN2B gene [nucleoplasm] → CDKN2B [cytosol]
Activators (+): p-2S-SMAD2,3:SMAD4:SP1:CDKN2B gene [nucleoplasm] (active unit: p-2S-SMAD2,3:SMAD4:SP1)
SMAD2/3:SMAD4:SP1 complex binds SP1 and SMAD promoter elements of CDKN2B (p15-INK4B) gene and stimulates transcription of CDKN2B. CDKN2B inhibits the action of cyclin-dependent kinases CDK4 and CDK6 and may be an effector of TGF-beta induced cell cycle arrest (Feng et al. 2000).
References, PMID: 11013220
Leads on, in another pathway, to: Association of INK4 family proteins with CDK4/6 (in Cyclin D associated events in G1)

Step 10. SMAD2/3:SMAD4 heterotrimer forms a complex with RBL1, E2F4/5 and DP1/2
Reaction: p-2S-SMAD2,3:SMAD4 + RBL1:E2F4/5:DP1/2 → p-2S-SMAD2,3:SMAD4:RBL1:E2F4,5:DP1,2
Compartment: nucleoplasm
In response to TGF-beta stimulation, a complex composed of SMAD2/3:SMAD4 heterotrimer and RBL1 (p107), E2F4/5 and DP1/2 can be detected in the nucleus. Formation of this complex was confirmed by both co-immunoprecipitation of the endogenous complex from the human keratinocyte cell line HaCat and by protein interaction studies using tagged recombinant proteins. It is possible that cells contain pre-assembled cytosolic complexes of SMAD2/3, RBL1 (p107) and E2F4/5, that translocate to the nucleus after TGF-beta stimulation, when phosphorylated SMAD2/3 recruit SMAD4. The MH2 domain of SMAD3 establishes independent contacts with the N-termini of E2F4 (or E2F5) and unphosphorylated RBL1 (p107). RBL2 (p130), RB1 and E2F1 do not interact with SMAD2/3 (Chen et al. 2002).
Where:
  RBL1:E2F4/5:DP1/2 = complex of TFDP1,TFDP2, E2F4/5, RBL1
  TFDP1,TFDP2 = any of TFDP1, TFDP2
  E2F4/5 = any of E2F4, E2F5
  p-2S-SMAD2,3:SMAD4:RBL1:E2F4,5:DP1,2 = complex of p-2S-SMAD2,3:SMAD4, RBL1:E2F4/5:DP1/2
References, PMID: 12150994
Leads to: step 11

Step 11. p-2S-SMAD2,3:SMAD4:RBL1:E2F4,5:DP1,2 binds MYC gene promoter
Reaction: p-2S-SMAD2,3:SMAD4:RBL1:E2F4,5:DP1,2 + MYC gene → p-2S-SMAD2,3:SMAD4:RBL1:E2F4,5:DP1,2:MYC gene
Compartment: nucleoplasm
Complex formed by RBL1 (p107), E2F4/5, DP1/2 and a trimer of phosphorylated R-SMADs (SMAD2/3) and SMAD4 (Co-SMAD) cooperatively binds to TIE (TGF-beta inhibitory element) and E2F sites in the MYC gene promoter (Chen et al. 2002).
Where:
  p-2S-SMAD2,3:SMAD4:RBL1:E2F4,5:DP1,2:MYC gene = complex of p-2S-SMAD2,3:SMAD4:RBL1:E2F4,5:DP1,2, MYC gene
References, PMID: 12150994
Leads to: step 12

Step 12. MYC trancscription is negatively regulated by SMAD2/3:SMAD4:RBL1:E2F4/5:DP1/2 complex
Reaction: MYC gene → MYC
Compartment: nucleoplasm
Inhibited by: p-2S-SMAD2,3:SMAD4:RBL1:E2F4,5:DP1,2:MYC gene (active unit: p-2S-SMAD2,3:SMAD4:RBL1:E2F4,5:DP1,2)
Complex formed by RBL1 (p107), E2F4/5, DP1/2 and a trimer of phosphorylated R-SMADs (SMAD2/3) and SMAD4 (Co-SMAD) cooperatively binds to TIE (TGF-beta inhibitory element) and E2F sites in the MYC promoter and promotes cell-cycle independent inhibition of MYC transcription in response to TGF-beta stimulation (Chen et al. 2002).
References, PMID: 12150994
Leads on, in another pathway, to: MYC:MAX binds the CDC25A gene (in Cyclin E associated events during G1/S transition)

Step 13. p-2S-SMAD3:p-2S-SMAD3:SMAD4 forms a complex with SP1 and EP300 at the COL1A2 gene promoter
Reaction: COL1A2 gene + SP1 + p-2S-SMAD3:p-2S-SMAD3:SMAD4 + EP300 → p-2S-SMAD3:p-2S-SMAD3:SMAD4:SP1:EP300:COL1A2 gene
Compartment: nucleoplasm
The heterotrimer composed of SMAD4 and two molecules of phosphorylated SMAD3 binds to the promoter of the collagen I gene COL1A2, together with the transcription factor SP1 (Zhang et al. 2000, Ihn et al. 2006) and the histone acetyltransferase EP300 (p300) (Higashii et al. 2003, Ihn et al. 2006). SMAD2 interferes with binding of SMAD3 to the COL1A2 promoter (Meng et al. 2010). The transcription factor YBX1, activated by interferon-gamma (IFNG) signaling can bind to SMAD3 at the COL1A2 promoter and interfere with the recruitment of EP300 (Higashi et al. 2003).
Where:
  p-2S-SMAD3:p-2S-SMAD3:SMAD4:SP1:EP300:COL1A2 gene = complex of COL1A2 gene, (2xp-2S-SMAD3):SMAD4:SP1:EP300
  (2xp-2S-SMAD3):SMAD4:SP1:EP300 = complex of SP1, p-2S-SMAD3:p-2S-SMAD3:SMAD4, EP300
References, PMID: 16319104, 20595680, 12917425, 11007770
Leads to: step 19

Step 14. p-2S-SMAD2,3:SMAD4 binds JUNB gene promoter
Reaction: p-2S-SMAD2,3:SMAD4 + JUNB gene → p-2S-SMAD2,3:SMAD4:JUNB gene
Compartment: nucleoplasm
SMAD2/3:SMAD4 heterotrimer binds SMAD binding site in the promoter of JUNB transcription factor (Wong et al. 1999).
Where:
  p-2S-SMAD2,3:SMAD4:JUNB gene = complex of p-2S-SMAD2,3:SMAD4, JUNB gene
References, PMID: 10022869
Leads to: step 15

Step 15. SMAD2/3:SMAD4 complex positively regulates JUNB transcription
Reaction: JUNB gene → JUNB
Compartment: nucleoplasm
Activators (+): p-2S-SMAD2,3:SMAD4:JUNB gene (active unit: p-2S-SMAD2,3:SMAD4)
SMAD2/3:SMAD4 heterotrimer binds SMAD binding site in the promoter of JUNB transcription factor and in cooperation with AP-1 transcription factors, which bind to an adjacent promoter element, stimulates transcription of JUNB gene (Wong et al. 1999).
References, PMID: 10022869

Step 16. FURIN gene transcription is stimulated by SMAD2/SMAD3:SMAD4
Reaction: FURIN gene [nucleoplasm] → Furin [Golgi membrane]
Activators (+): p-2S-SMAD2,3:SMAD4 [nucleoplasm] (active unit: p-2S-SMAD2,3:SMAD4)
TGFB1 increases the expression of furin in rat synoviocytes (Blanchette et al. 1997). TGFB1 and TGFB2 increase the expression of FURIN in human bronchial epithelial cells (O'Sullivan et al. 2021). FURIN gene (also known as Fur, for fes upstream region) is regulated via three alternative promoters, P1, P1A and P1B. All three promoters are responsive to stimulation with TGFB1 in a SMAD2- and SMAD4-dependent manner, with the P1 promoter being the most sensitive (Blanchette et al. 2001). There exists differential accumulation of FURIN mRNA to TGFβ1 in different cell types, with some cell types (e.g., HepG2) responding better than others. The role of SMAD2 and SMAD3 also seems to be cell type-dependent, because in ovarian granulosa-lutein cells FURIN expression is dependent on SMAD3 but not on SMAD2 (Yin et al. 2020). Direct binding of SMADs to the FURIN promoter has not been demonstrated, although SMAD response elements are present (Blanchette et al. 2001).
References, PMID: 11424093, 33174447, 9109442, 31936902
Leads to: step 17

Step 17. FURIN translocates to the plasma membrane
Reaction: Furin [Golgi membrane] → Furin [plasma membrane]
While FURIN mainly localizes to the Golgi apparatus/trans-Golgi network sites (TGN), it also localizes to the plasma membrane and endosomes and cycles between these subcellular compartments (Mayer et al. 2004).
References, PMID: 15100235
Leads on, in another pathway, to: FURIN Mediated SARS-CoV-2 Spike Protein Cleavage (in Induction of Cell-Cell Fusion); FURIN Mediated SARS-CoV-2 Spike Protein Cleavage and Endocytosis (in Attachment and Entry)

Step 18. YBX1 binds COL1A2 gene promoter
Reaction: COL1A2 gene + p-2S-SMAD3:p-2S-SMAD3:SMAD4 + p-S32,S36-YBX1 → p-2S-SMAD3:p-2S-SMAD3:SMAD4:p-S-YBX1:COL1A2 gene
Compartment: nucleoplasm
The transcription factor YBX1 (also known as YB1), activated by ERK-mediated phosphorylation in response to interferon-gamma (IFNG) signaling, binds to SMAD3 at the promoter of the collagen I gene COL1A2. YBX1 prevents recruitment of the histone acetyltransferase EP300 (p300) to the COL1A2 promoter and represses COL1A2 transcription (Higashi, Iganaki, Suzuki et al. 2003; Higashi, Iganaki, Fujimori et al. 2003). YBX1 is thought to be the key mediator of the anti-fibrotic effect of IFNG signaling (Dooley et al. 2006).
Where:
  p-S32,S36-YBX1: with O-phospho-L-serine at 32, O-phospho-L-serine at 36
  p-2S-SMAD3:p-2S-SMAD3:SMAD4:p-S-YBX1:COL1A2 gene = complex of COL1A2 gene, p-2S-SMAD3:p-2S-SMAD3:SMAD4, p-S32,S36-YBX1
References, PMID: 12917425, 16278212, 12446674
Follows, from another pathway: Phosphorylated YBX1 translocates to the nucleus (in Interferon gamma signaling)
Leads to: step 19

Step 19. COL1A2 gene expression is stimulated by p-2S-SMAD3:p-2S-SMAD3:SMAD4
Reaction: COL1A2 gene [nucleoplasm] → COL1A2(23-1366) [endoplasmic reticulum lumen]
Activators (+): p-2S-SMAD3:p-2S-SMAD3:SMAD4:SP1:EP300:COL1A2 gene [nucleoplasm] (active unit: (2xp-2S-SMAD3):SMAD4:SP1:EP300)
Inhibited by: p-2S-SMAD3:p-2S-SMAD3:SMAD4:p-S-YBX1:COL1A2 gene [nucleoplasm] (active unit: p-S32,S36-YBX1)
Binding of the heterotrimer composed of SMAD4 and two molecules of phosphorylated SMAD3 the promoter of the collagen I gene COL1A2, together with the transcription factor SP1 (Zhang et al. 2000, Ihn et al. 2006) and the histone acetyltransferase EP300 (p300) (Higashi, Inagaki, Suzuki et al. 2003, Higashi, Inagaki, Fujimori et al. 2003, Ihn et al. 2006), stimulates COL1A2 gene transcription. SMAD2 interferes with SMAD3-stimulated COL1A2 gene expression (Meng et al. 2010). Binding of the transcription factor YBX1, activated by interferon-gamma (IFNG) signaling, to SMAD3 at the COL1A2 promoter inhibits COL1A2 transcription (Higashi, Inagaki, Suzuki et al. 2003; Higashi, Inagaki, Fujimori et al. 2003). SMAD3-mediated upregulation of COL1A2 promotes tissue fibrosis, including pulmonary and renal fibrosis. SMAD2 has a protective effect against renal fibrosis (Meng et al. 2010). The inhibitory action of YBX1 is thought to be responsible for the anti-fibrotic effect of IFNG signaling (Dooley et al. 2006).
References, PMID: 16319104, 20595680, 12917425, 16278212, 12446674, 11007770
Leads on, in another pathway, to: P4HB binds Collagen chains (in Collagen biosynthesis and modifying enzymes); Procollagen lysyl hydroxylases convert collagen lysines to 5-hydroxylysines (in Collagen biosynthesis and modifying enzymes); Association of procollagen type I (in Collagen chain trimerization)

Step 20. MEN1 binds SMAD2/3:SMAD4 heterotrimer
Reaction: p-2S-SMAD2,3:SMAD4 + MEN1 → p-2S-SMAD2,3:SMAD4:MEN1
Compartment: nucleoplasm
MEN1 (menin), a transcription factor tumor suppressor mutated in a familial cancer syndrome multiple endocrine neoplasia type 1, binds SMAD2/3:SMAD4 heterotrimer through interaction with SMAD3. MEN1 likely acts as a trancriptional cofactor for SMAD2/3:SMAD4 and may be involved in transcriptional regulation of some SMAD2/3:SMAD4 target genes (Kaji et al. 2001, Sowa et al. 2004, Canaff et al. 2012).
Where:
  p-2S-SMAD2,3:SMAD4:MEN1 = complex of p-2S-SMAD2,3:SMAD4, MEN1
References, PMID: 15150273, 22275377, 11274402

Step 21. Phosphorylation of SMAD2 and SMAD3 linker regions by CDK8 or CDK9
Reaction: p-2S-SMAD2,3:SMAD4 + 2 ATP → 2 ADP + p-T,2S-SMAD2,3:SMAD4
Compartment: nucleoplasm
Catalyst: CDK8:CCNC/ CDK9:CCNT, protein serine/threonine kinase activity (EC 2.7.11.-)
CDK8 in complex with cyclin C (CDK8:CCNC) and CDK9 in complex with cyclin T (CDK9:CCNT) are able to phosphorylate the linker region of SMAD2 and SMAD3. In SMAD3, CDK8/CDK9 preferentially targets threonine residue T179, although serine residues S208 and S213 can also be phosphorylated. In SMAD2, CDK8/9 preferentially targets threonine residue T220 (corresponds to T190 in the short isoform of SMAD2, SMAD2-2). Phosphorylation of serine residues that correspond to serines S208 and S213 of SMAD3 has not been examined. Phosphorylation of the linker region of SMAD2 and SMAD3 by CDK8/CDK9 enhances transcriptional activity of SMAD2/3:SMAD4 complex, but also primes SMAD2 and SMAD3 for ubiquitination and subsequent degradation (Alarcon et al. 2009).
Where:
  p-T,2S-SMAD2,3:SMAD4 = any of p-T,2S-SMAD2:p-T,2S-SMAD2:SMAD4, p-T,2S-SMAD2:p-T,2S-SMAD3:SMAD4, p-T,2S-SMAD3:p-T,2S-SMAD3:SMAD4
  p-T,2S-SMAD2:p-T,2S-SMAD2:SMAD4 = complex of SMAD4, 2 p-T,2S-SMAD2
  p-T,2S-SMAD2: with O-phospho-L-serine at 465, O-phospho-L-serine at 467, O-phospho-L-threonine at 220
  p-T,2S-SMAD2:p-T,2S-SMAD3:SMAD4 = complex of SMAD4, p-T179,S423,S425-SMAD3, p-T,2S-SMAD2
  p-T179,S423,S425-SMAD3: with O-phospho-L-serine at 423, O-phospho-L-serine at 425, O-phospho-L-threonine at 179
  p-T,2S-SMAD3:p-T,2S-SMAD3:SMAD4 = complex of SMAD4, 2 p-T179,S423,S425-SMAD3
  CDK8:CCNC/ CDK9:CCNT = any of CDK8:CCNC, P-TEFb complex
  CDK8:CCNC = complex of CDK8, CCNC
  P-TEFb complex = complex of CDK9, CCNT1,CCNT2,CCNK
  CCNT1,CCNT2,CCNK = any of CCNK, CCNT1, CCNT2
References, PMID: 19914168
Leads on, in another pathway, to: NEDD4L binds phosphorylated linker region of SMAD2/3 (in Downregulation of SMAD2/3:SMAD4 transcriptional activity); SMURF2 binds SMAD3 phosphorylated in the linker region (in Downregulation of SMAD2/3:SMAD4 transcriptional activity)

Step 22. RNF111 binds SMAD7
Reaction: RNF111 + SMAD7 → SMAD7:RNF111
Compartment: nucleoplasm
E3 ubiquitin ligase RNF111 (Arkadia) binds SMAD7 in the nucleus (Koinuma et al. 2003).
Where:
  SMAD7:RNF111 = complex of RNF111, SMAD7
References, PMID: 14657019
Follows, from another pathway: STAT1 stimulates SMAD7 gene transcription (in Interferon gamma signaling); WWTR1:SMAD stimulates transcription of SMAD7 (in Downregulation of SMAD2/3:SMAD4 transcriptional activity)
Leads to: step 23

Step 23. RNF111 ubiquitinates SMAD7
Reaction: SMAD7:RNF111 + Ubiquitin → RNF111 + Ub-SMAD7
Compartment: nucleoplasm
Catalyst: SMAD7:RNF111, ubiquitin-protein transferase activity (active unit: RNF111) (EC 6.3.2.19)
RNF111 (Arkadia) polyubiquitinates SMAD7 (Koinuma et al. 2003). This was inferred from studies using recombinant mouse Smad7 and recombinant mouse Rnf111 expressed in human embryonic kidney cell line HEK293.
Where:
  Ubiquitin = any of RPS27A(1-76), UBA52(1-76), UBB(1-76), UBB(77-152), UBB(153-228), UBC(1-76), UBC(77-152), UBC(153-228), UBC(229-304), UBC(305-380), UBC(381-456), UBC(457-532), UBC(533-608), UBC(609-684)
  Ub-SMAD7 = complex of SMAD7, Ubiquitin
References, PMID: 14657019
Leads to: step 24

Step 24. Degradation of Ub-SMAD7 (degradation)
Reaction: Ub-SMAD7 → (degraded)
Compartment: nucleoplasm
After ubiquitination by RNF111 (Arkadia), ubiquitinated SMAD7 is degraded in a proteasome dependent way. Therefore, RNF111 has a positive effect on transcription initiated by TGF-beta signaling. However, TGF-beta signaling ultimately results in a decrease of RNF111 mRNA level, enabling negative-feedback regulation of TGF-beta signal by SMAD7.
RNF111 may fine tune the duration of cellular response to TGF-beta signal. Initially, RNF111 may enable signal propagation by inhibiting negative regulators of TGF-beta signaling, SKI/SKIL and SMAD7. Subsequent negative regulation of RNF111 expression by TGF-beta may allow the signaling cascade to be turned off (Koinuma et al. 2003).
References, PMID: 14657019

Members (36): CCNC, CCNK, CCNT1, CCNT2, CDK8, CDK9, CDKN2B, COL1A2, E2F4, E2F5, EP300, FURIN, HDAC1, JUNB, MAPK1, MAPK3, MEN1, MYC, RBL1, RNF111, RPS27A, SERPINE1, SMAD2, SMAD3, SMAD4, SMAD7, SP1, TFDP1, TFDP2, TGIF1, TGIF2, UBA52, UBB, UBC, WWTR1, YBX1